O1a-O2a:*-C1a:C1d-C1d
KEGG reaction class RC02082 (atom-type changes at the reaction centre, the different atoms and the matched atoms)

Substrate-product pairs
3,4-Dehydrorhodopin / Anhydrorhodovibrin
Hydroxyspirilloxanthin / Spirilloxanthin
3,4-Dihydroanhydrorhodovibrin / 1-Hydroxy-1,2-dihydrolycopene
3',4'-Dihydrorhodovibrin / 3,4,3',4'-Tetrahydrospirilloxanthin
Chloroxanthin / 3,4-Dihydrospheroidene
Demethylspheroidene / Spheroidene
Thiothece-474 / 1'-Hydroxy-1',2'-dihydro-beta,psi-caroten-4'-one
(+)-Kolavelool / (+)-O-Methylkolavelool

Reactions
3,4-Dehydrorhodopin + S-Adenosyl-L-methionine <=> Anhydrorhodovibrin + S-Adenosyl-L-homocysteine (R07521)
Hydroxyspirilloxanthin + S-Adenosyl-L-methionine <=> Spirilloxanthin + S-Adenosyl-L-homocysteine (R07524)
1-Hydroxy-1,2-dihydrolycopene + S-Adenosyl-L-methionine <=> 3,4-Dihydroanhydrorhodovibrin + S-Adenosyl-L-homocysteine (R07527)
3',4'-Dihydrorhodovibrin + S-Adenosyl-L-methionine <=> 3,4,3',4'-Tetrahydrospirilloxanthin + S-Adenosyl-L-homocysteine (R07529)
Chloroxanthin + S-Adenosyl-L-methionine <=> 3,4-Dihydrospheroidene + S-Adenosyl-L-homocysteine (R07533)
Demethylspheroidene + S-Adenosyl-L-methionine <=> Spheroidene + S-Adenosyl-L-homocysteine (R07535)
S-Adenosyl-L-methionine + (+)-Kolavelool <=> S-Adenosyl-L-homocysteine + (+)-O-Methylkolavelool (R11954)
1'-Hydroxy-1',2'-dihydro-beta,psi-caroten-4'-one + S-Adenosyl-L-methionine <=> Thiothece-474 + S-Adenosyl-L-homocysteine (R12753)

Pathways
Carotenoid biosynthesis (rn00906)
Metabolic pathways (rn01100)
Biosynthesis of secondary metabolites (rn01110)

Orthologs
demethylspheroidene O-methyltransferase [EC:2.1.1.210] (K09846)
(+)-O-methylkolavelool synthase [EC:2.1.1.347] (K22577)
